3-(5-(2,3-dichlorophenyl)-1H-tetrazol-1-yl)methylpyridine
Homo sapiens, Comparative Toxicogenomics Database, MeSH C523668

3-(5-(2,3-dichlorophenyl)-1H-tetrazol-1-yl)methylpyridine results in decreased activity of protein:
- P2RX7 (PMID 32721574)

Interactions in context:
- 3-(5-(2,3-dichlorophenyl)-1H-tetrazol-1-yl)methylpyridine inhibits the reaction [[[lipopolysaccharide, Escherichia coli O111 B4 co-treated with Adenosine Triphosphate] results in increased secretion of Biological Factors] which results in increased expression of ACTA2 mRNA] (PMID 32721574)
- 3-(5-(2,3-dichlorophenyl)-1H-tetrazol-1-yl)methylpyridine inhibits the reaction [[[lipopolysaccharide, Escherichia coli O111 B4 co-treated with Adenosine Triphosphate] results in increased secretion of Biological Factors] which results in increased expression of ACTA2 protein] (PMID 32721574)
- 3-(5-(2,3-dichlorophenyl)-1H-tetrazol-1-yl)methylpyridine inhibits the reaction [TGFB1 protein results in increased expression of ACTA2 mRNA] (PMID 32721574)
- 3-(5-(2,3-dichlorophenyl)-1H-tetrazol-1-yl)methylpyridine inhibits the reaction [TGFB1 protein results in increased expression of ACTA2 protein] (PMID 32721574)
- 3-(5-(2,3-dichlorophenyl)-1H-tetrazol-1-yl)methylpyridine inhibits the reaction [[[lipopolysaccharide, Escherichia coli O111 B4 co-treated with Adenosine Triphosphate] results in increased secretion of Biological Factors] which results in increased expression of COL1A1 mRNA] (PMID 32721574)
- 3-(5-(2,3-dichlorophenyl)-1H-tetrazol-1-yl)methylpyridine inhibits the reaction [[[lipopolysaccharide, Escherichia coli O111 B4 co-treated with Adenosine Triphosphate] results in increased secretion of Biological Factors] which results in increased expression of COL1A1 protein] (PMID 32721574)
- 3-(5-(2,3-dichlorophenyl)-1H-tetrazol-1-yl)methylpyridine inhibits the reaction [TGFB1 protein results in increased expression of COL1A1 mRNA] (PMID 32721574)
- 3-(5-(2,3-dichlorophenyl)-1H-tetrazol-1-yl)methylpyridine inhibits the reaction [TGFB1 protein results in increased expression of COL1A1 protein] (PMID 32721574)
- 3-(5-(2,3-dichlorophenyl)-1H-tetrazol-1-yl)methylpyridine inhibits the reaction [[lipopolysaccharide, Escherichia coli O111 B4 co-treated with Adenosine Triphosphate] results in increased secretion of IL1B protein] (PMID 32721574)

Effects on cell and tissue processes:
- 3-(5-(2,3-dichlorophenyl)-1H-tetrazol-1-yl)methylpyridine inhibits the reaction [TGFB1 protein results in increased positive regulation of cytosolic calcium ion concentration], in Hepatic Stellate Cells, Cell Line (PMID 32721574)
